Curated chemical-gene interactions, Comparative Toxicogenomics Database
Organism: Mesocricetus auratus

Effects on cell and tissue processes:
- the compound results in decreased viral genome replication, in Kidney, Fibroblasts, Cell Line (PMID 30918074)
- the compound results in decreased viral life cycle, in Kidney, Fibroblasts, Cell Line (PMID 30918074)

Compound: Monensin (MeSH D008985)
